2-Phenylacetamide
KEGG compound C02505
Also called: alpha-Phenylacetamide

## Properties
- Formula: C8H9NO
- Exact mass: 135.0684
- Mol weight: 135.16

## Reactions
- L-Phenylalanine + Oxygen <=> 2-Phenylacetamide + CO2 + H2O (R00690, EC 1.13.12.9)
- L-Phenylalanine + Oxygen <=> 2-Phenylacetamide + CO2 (R00698, EC 1.11.1.21)
- 2-Phenylacetamide + H2O <=> Phenylacetic acid + Ammonia (R02540, EC 3.5.1.4)
- Phenylacetonitrile + H2O <=> 2-Phenylacetamide (R07854, EC 4.2.1.84)

## Pathways
- Phenylalanine metabolism (map00360)
- Styrene degradation (map00643)
- Metabolic pathways (map01100)
- Microbial metabolism in diverse environments (map01120)

## Cross-references
- CAS: 103-81-1
- PubChem: 5517
- ChEBI: 16562
- J-GLOBAL: J55.331J
